RTF1 regulon
Saccharomyces cerevisiae S288c, YEASTRACT+

Systematic name: YGL244W
Product: RNA polymerase-associated protein
Targets: 452 genes: 0 with DNA binding evidence, 452 with expression evidence, 0 with both
Sign: positive means that the factor raises the gene's expression

Microarray analysis - WT vs TF Deletion (indirect evidence; Reimand 2010, PMID 20385592). Strain BY4741; S288C; R1158. Condition: Standard YPD conditions Dataset ewxtracted from The Longhorn Array Database (LAD). Transcription factor gene deletion. Genes negatively regulated (138):
YBR090C, TIM12, RXT2, IML3, YPC1, OM14, PEX34, GRX1, MXR2, AGP1, BPH1, FUB1, TRX3, MRP10, ATP16, PST2, SED1, CSN9, MCM21, SXM1, MRPL28, SPP41, VPS60, PAC11, SLF1,
RBA50, SOM1, UBC8, IRC22, PAC2, ERG28, RSM18, PET117, SER3, YPT1, SLD3, SPC105, MMS2, YGL069C, ALG13, YGL042C, UGA1, GSC2, RSC1, GTF1, SHY1, TRX2, MRPL9, PET54, SAM35,
YHR140W, LIN1, YHR214W, CSS1, IST3, VLD1, IRC24, HYR1, YJL211C, SNA3, VPS55, CYC1, TMH11, ENT3, THI11, ACP1, NNR2, SDH3, RCI50, CWP2, MDM35, CSE4, SFT1, SPO14, FMP46,
YLL053C, RIX7, RRT7, COX17, YLR001C, LOT6, IRC25, SNF7, NFG1, LCL2, SMD3, ASP3-1, ASP3-3, ASP3-4, COA4, ATG33, YLR365W, YML084W, ATP18, VPS71, TSA1, MRPL39, MIX17, RCH1, IMP2,
SPG5, COA6, HOR7, MLO1, GLC8, YNL319W, YNL208W, YNL194C, YGP1, YNL134C, CPT1, TPM1, RSM19, YNR064C, VPS68, DSC2, ARG1, MIM1, AHC1, HIS3, YOR203W, AIM41, RDL1, PEP4, ELC1,
ERV2, GDH3, BOL3, SNC1, LDS1, SWC3, BNA4, EDE1, ACH1, GRX7, ECM8, VPS53, ECM19

Microarray analysis - WT vs TF Deletion (indirect evidence; Reimand 2010, PMID 20385592). Strain BY4741; S288C; R1158. Condition: Standard YPD conditions Dataset ewxtracted from The Longhorn Array Database (LAD). Transcription factor gene deletion. Genes positively regulated (314):
GRS1, SUP45, RIB7, AMN1, TYR1, PEX32, YBR220C, ARO4, TSC10, APM3, CHA1, APA1, YCR023C, SSB1, TRM8, GGC1, DLD2, GID12, NAT1, RLI1, ALT2, SAC6, SAN1, UME6, LYS4,
TLD1, YDR341C, SVF1, PAL1, VPS74, PHO8, YND1, GCD11, ARB1, SAH1, TPA1, HIS1, MET6, DSE1, GDI1, UBP5, YER152C, OXA1, PAB1, YRF1-2, YFL068W, YFL067W, YFL064C, AAD6, AQY3,
GYP8, VTC2, GCN20, SEC15, YGL159W, TAF6, USE1, TYW3, YGL039W, SCW11, LEU1, EFM5, BUD9, VAS1, NSR1, YGR160W, ATF2, APL6, MES1, UPA1, YRF1-3, YHL050C, YHL049C, EFM1, PRS3,
YAP3, LAG1, ERC1, TRM5, ERG7, FUR1, YHR131C, DSE2, PRP8, BAT1, IMD2, YHR217C, YHR218W, YHR219W, QDR2, KTR7, SYG1, SSM4, MNT3, EPS1, YJL195C, GSH1, AVT1, YJR015W, ILV3,
URB2, PTK2, MNS1, HIR3, HMS2, AAD10, YKL223W, YKL222C, SAC1, FAS1, PRS1, OAC1, AAT1, NUP100, MAE1, TCD2, LAC1, GLG1, TVP38, COX19, SMF3, MLO50, EMP70, RAX2, GAA1,
ALT1, CHA4, ERG27, YLR101C, REA1, HOG1, APC2, ZRT2, ACE2, TIS11, NHA1, ACS2, SEC10, MDL1, HCR1, NOP56, ECM22, CQD2, NNT1, CTS1, CDC25, BUD6, NMA1, KAP95, ILV5,
DCR2, STE23, AFG2, UTP21, INA1, SPP382, MAG2, CNA1, SEC39, SST2, RIF2, YLR463C, YRF1-4, YRF1-5, YML133C, ERO1, VAN1, YML096W, TDA9, YMD8, AMD1, PLB2, HXT2, SEC59, ERG5,
ARA2, FET3, MOT3, SEC14, NAM7, VBA1, MUB1, ILV2, FOL3, STO1, TIF34, YMR155W, MLH1, EAR1, MMT1, GYL1, CLN1, PFK2, GAS3, ERG8, UBP8, RNH1, RNA1, FAA4, TRM732,
TDA1, PSE1, NIP1, FET4, YMR321C, YMR326C, YRF1-6, YNL338W, YNL337W, PEX6, EGT2, MET2, LYP1, FOL1, KEX2, ADE12, MGS1, RAP1, IPI3, YNL140C, KRE33, SPC98, LEU4, TCB2, MKT1,
SUN4, YDJ1, PUB1, RPC34, URK1, ACC1, SEC12, ABZ1, SOL1, AGA1, HOL1, YNR065C, COS10, YOL153C, ALR1, PAP2, WSC3, ITR2, WRS1, YOL075C, RIB2, THI20, SPE2, LAG2, TAT2,
SLG1, HIR2, WHI2, ETT1, ECM3, CMR2, RKI1, MDM32, YOR218C, CLP1, SEC63, TRE2, GCD1, DSE3, VPH1, BUD7, COT1, FAA1, RPA190, YOR342C, TYE7, GDS1, MRS6, ATF1, PHR1,
YRF1-7, SAM3, SAM4, CLN2, FAS2, RTT10, TRE1, TFB2, MEI5, BEM3, SSE1, RLM1, SEN54, GCR1, YTA6, TIM50, PMA2, SVL3, MET12, RAD1, IRC15, SWI1, NCR1, YPR003C, SMK1,
SPE3, DPM1, YAR075W, YBL113C, YBL109W, YBL077W, PTC3, SAS3, NCL1, YBR075W, LAS21, MTR4, FDH2, YBR219C
